Tetrahydrofolate biosynthesis in Salmonella typhimurium (strain LT2 / SGSC1412 / ATCC 700720)

Class: Cofactor biosynthesis

Sub-pathway: 4-aminobenzoate from chorismate
Step 1 of 2: Aminodeoxychorismate synthase component 2, gene pabA (STM3469), UniProt P06193, EC 2.6.1.85
  chorismate + L-glutamine = 4-amino-4-deoxychorismate + L-glutamate [RHEA:11672]
Step 1 of 2: Aminodeoxychorismate synthase component 1, gene pabB (STM1824), UniProt P12680, EC 2.6.1.85
  chorismate + L-glutamine = 4-amino-4-deoxychorismate + L-glutamate [RHEA:11672]
  Cofactors: Mg(2+)
  Function: Part of a heterodimeric complex that catalyzes the two-step biosynthesis of 4-amino-4-deoxychorismate (ADC), a precursor of p-aminobenzoate (PABA) and tetrahydrofolate. In the first step, a glutamine amidotransferase (PabA) generates ammonia as a substrate that, along with chorismate, is used in the second step, catalyzed by aminodeoxychorismate synthase (PabB) to produce ADC (By similarity).
